Kinetic measurements of one enzymatic reaction
Gallus gallus: fatty-acid synthase (EC 2.3.1.85).
  - forward direction; rate law Michaelis-Menten; pH 6.5, 25 °C; concentration(Octanoyl-CoA) 0 to 0.00035 M, concentration(Malonyl-CoA) 6e-05 M, concentration(NADPH) 0.000112 M, Km(Octanoyl-CoA) 0.000222 M, Vmax 7.167e-06 mol s^-1 g^-1, concentration(unknown compound) 0.08 mg/ml
Rattus norvegicus: fatty-acid synthase (EC 2.3.1.85).
  - forward direction; rate law Michaelis-Menten; pH 6.5, 25 °C; Vmax 9.083e-06 mol s^-1 g^-1, concentration(Octanoyl-CoA) 0 to 0.0002 M, Km(Octanoyl-CoA) 0.000125 M, concentration(NADPH) 0.000112 M, concentration(Malonyl-CoA) 6e-05 M, concentration(unknown compound) 0.08 mg/ml
Saccharomyces cerevisiae: fatty-acyl-CoA synthase (EC 2.3.1.86).
  - forward direction; rate law Michaelis-Menten; pH 6.5, 25 °C; concentration(Octanoyl-CoA) 0 to 0.00012 M, concentration(Malonyl-CoA) 7e-05 M, concentration(NADPH) 0.000115 M, Km(Octanoyl-CoA) 7.5e-05 M, concentration(unknown compound) 0.04 mg/ml, Vmax 1.167e-05 mol s^-1 g^-1

Reaction: Malonyl-CoA + H+ + Octanoyl-CoA + NADPH <-> Long-chain fatty acid + Coenzyme A + CO2 + NADP+ (SABIO-RK)